EC 4.1.3.45: 3-hydroxybenzoate synthase

Reaction catalysed:
- chorismate = 3-hydroxybenzoate + pyruvate
Other names: chorismatase/3-hydroxybenzoate synthase
Comments:
- The enzyme, found in several bacterial species is involved in biosynthesis of secondary products.
- The enzyme from the bacterium Xanthomonas campestris pv. campestris also has the activity of EC 4.1.3.40.
Class: Lyases (EC 4.-.-.-) > Carbon-carbon lyases (EC 4.1.-.-) > Oxo-acid-lyases (EC 4.1.3.-)
Rhea reactions: chorismate = 3-hydroxybenzoate + pyruvate (RHEA:38315)

Swiss-Prot proteins (1 in 1 organisms):
- Streptomyces hygroscopicus: O30478
